Caption: Diversity of sterols derived from squalene in microalgae. This pathway diagram illustrates the complex biosynthetic routes by which microalgae convert squalene into various bioactive sterols, via two primary branches: the lanosterol pathway (common in animals and some microalgae) or the cycloartenol (typical in plants and many microalgae). These pathways demonstrate the biochemical diversity of microalgal sterol synthesis, with end products including cholesterol, fucosterol, campesterol, ergosterol, β-sitosterol, and stigmasterol
Paper: Exploiting microalgal diversity for sterol production. Omnia H. Abdelkarim, et al. Front Plant Sci. 2025;16(NA). PMC12256458, F5
Pathway figure: Diversity of sterols derived from squalene in microalgae
